dTDP-3-amino-3,4,6-trideoxy-alpha-D-glucopyranose (cpd24038) in ModelSEED biochemistry

formula C16H26N3O13P2, charge -1, mass 531.0; SMILES Cc1cn([C@H]2C[C@H](O)[C@@H](COP(=O)([O-])OP(=O)([O-])O[C@H]3O[C@H](C)C[C@H]([NH3+])[C@H]3O)O2)c(=O)[nH]c1=O; InChIKey MXOBHOLDACULIR-YIQYKESKSA-M

MetaCyc CPD-13775

Consumed in:
- 2 S-Adenosyl-L-methionine + dTDP-3-amino-3,4,6-trideoxy-alpha-D-glucopyranose <=> 2 S-Adenosyl-homocysteine + 2 H+ + dTDP-alpha-D-desosamine (rxn23167, EC 2.1.1.234)
- 2-Oxoglutarate + dTDP-3-amino-3,4,6-trideoxy-alpha-D-glucopyranose <=> L-Glutamate + dTDP-3-oxo-3,4,6-trideoxy-alpha-D-glucopyranose (rxn23168, EC 2.6.1.-, 2.6.1.106)